aspirin triggered resolvin D biosynthesis (MetaCyc pathway)

11 reactions in ModelSEED biochemistry, ordered through shared intermediates.

1. H2O + CPD-17355 <=> 2 H+ + Docosahexaenoic acid + RH
  unnamed reaction, rxn44669
2. O2 + Docosahexaenoic acid => (4Z,7E,10Z,13Z,15Z,17R,19Z)-17-hydroperoxydocosa 4,7,10,13,15,19-hexaenoate
  unnamed reaction, rxn48241
3. NADPH + H+ + (4Z,7E,10Z,13Z,15Z,17R,19Z)-17-hydroperoxydocosa 4,7,10,13,15,19-hexaenoate => H2O + NADP + (4Z,7E,10Z,13Z,15Z,17R,19Z)-17-hydroxydocosa 4,7,10,13,15,19-hexaenoate
  unnamed reaction, rxn42707
4. O2 + (4Z,7E,10Z,13Z,15Z,17R,19Z)-17-hydroxydocosa 4,7,10,13,15,19-hexaenoate => (4S,5E,7Z,10Z,13Z,15E,17R,19Z)-4-hydroperoxy17-hydroxydocosa-5,7,10,13,15,19-hexaenoate
  unnamed reaction, rxn41901
5. (4S,5E,7Z,10Z,13Z,15E,17R,19Z)-4-hydroperoxy17-hydroxydocosa-5,7,10,13,15,19-hexaenoate => H2O + 4,5-epoxy-17R-hydroxy-6E,8E,10Z,13Z,15E19Z-docosahexaenoate
  unnamed reaction, rxn47491
6. H2O + 4,5-epoxy-17R-hydroxy-6E,8E,10Z,13Z,15E19Z-docosahexaenoate <=> (4S,6E,8E,10E,13E,15Z,17R,19Z)-4,5,17-trihydroxydocosa-6,8,10,13,15,19-hexaenoate
  unnamed reaction, rxn42842; dG'0 3.8 +/- 0.7 kcal/mol (eQuilibrator)
7. O2 + (4Z,7E,10Z,13Z,15Z,17R,19Z)-17-hydroxydocosa 4,7,10,13,15,19-hexaenoate => (4Z,7S,8E,10Z,13Z,15E,17R,19Z)-7-hydroperoxy17-hydroxydocosa-4,8,10,13,15,19-hexaenoate
  unnamed reaction, rxn42667
8. (4Z,7S,8E,10Z,13Z,15E,17R,19Z)-7-hydroperoxy17-hydroxydocosa-4,8,10,13,15,19-hexaenoate => H2O + 7(8)-epoxy-17R-hydroxy-docosahexaenoate
  unnamed reaction, rxn48358
9. H2O + 7(8)-epoxy-17R-hydroxy-docosahexaenoate <=> 7S,16R,17R-trihydroxy-4Z,8E,10Z,12E,14E,19Z-docosahexaenoate
  unnamed reaction, rxn43886; dG'0 3.8 +/- 0.7 kcal/mol (eQuilibrator)
10. H2O + 4,5-epoxy-17R-hydroxy-6E,8E,10Z,13Z,15E19Z-docosahexaenoate <=> (4S,5Z,7E,9E,13Z,15E,17R,19Z)-4,11,17-trihydroxydocosa-5,7,9,13,15,19-hexaenoate
  unnamed reaction, rxn45292; dG'0 3.8 +/- 0.7 kcal/mol (eQuilibrator)
11. H2O + 7(8)-epoxy-17R-hydroxy-docosahexaenoate <=> 7S,8R,17R-trihydroxy-4Z,9E,11E,13Z,15E,19Z-docosahexaenoate
  unnamed reaction, rxn46167; dG'0 3.8 +/- 0.7 kcal/mol (eQuilibrator)

Classes: Hormone Biosynthesis